EBV BILF1 to antigen processing and presentation by MHC class I molecules
KEGG network element N00480, Homo sapiens
Type: Pathogen

## Definition
BILF1 -| MHCI

## Steps
Step 1: BILF1 inhibits MHCI (HLA-A, HLA-B, HLA-C, HLA-E, HLA-F, HLA-G).

## Perturbants
* K22975 (BILF1)  BILF1; EBV G-protein coupled receptor BILF1

## Genes
* HLA-A; major histocompatibility complex, class I, A (GeneID 3105)
* HLA-B; major histocompatibility complex, class I, B (GeneID 3106)
* HLA-C; major histocompatibility complex, class I, C (GeneID 3107)
* HLA-E; major histocompatibility complex, class I, E (GeneID 3133)
* HLA-F; major histocompatibility complex, class I, F (GeneID 3134)
* HLA-G; major histocompatibility complex, class I, G (GeneID 3135)

## Network maps
* Epstein-Barr virus (EBV) (nt06165)

## Pathways
* Epstein-Barr virus infection (hsa05169)

## Diseases
* Burkitt lymphoma (H00008)
* Hodgkin lymphoma (H00007)
* Nasopharyngeal cancer (H00054)

## References
* Ressing ME et al. Epstein-Barr virus evasion of CD8(+) and CD4(+) T cell immunity via concerted actions of multiple gene products. Semin Cancer Biol 18:397-408 (2008) doi:10.1016/j.semcancer.2008.10.008
* Horst D et al. Viral evasion of T cell immunity: ancient mechanisms offering new applications. Curr Opin Immunol 23:96-103 (2011) doi:10.1016/j.coi.2010.11.005
